Organism: Homo sapiens
Category: Metabolite Pathway / Metabolic

Summary:
Artemotil is a drug that is not metabolized by the human body as determined by current research and biotransformer analysis. Artemotil passes through the liver and is then excreted from the body mainly through the kidney.

Proteins:
Solute carrier organic anion transporter family member 1B1 (SLCO1B1, Q9Y6L6)

Compounds and other labels in the diagram:
Liver

References:
PMID 29126136, PMID 10358072, PMID 10601278, PMID 10644574

Pathway: Artemotil Drug Metabolism (SMP0130788, PW132456)